Organism: Haemophilus parasuis SH0165
Source: RegPrecise 3
Regulator type: RNA regulatory element
Size: 4 genes in 1 operons
Method: comparative genomics reconstruction; positions are relative to the first gene's start codon

Regulated operons:
- moaA-moaC-moaD-moaE. Element: ACATTATCCGACCCC... at -124 (score 81.2). Genes: moaA (HAPS_0436): Molybdenum cofactor biosynthesis protein MoaA; moaC (HAPS_0437): Molybdenum cofactor biosynthesis protein MoaC; moaD (HAPS_0438): Molybdenum cofactor biosynthesis protein MoaD; moaE (HAPS_0439): Molybdenum cofactor biosynthesis protein MoaE.

Regulon: MOCO_RNA_motif regulon
Biological process: Molybdopterin biosynthesis; Molybdenum homeostasis
Effector: Molybdenum
Regulator family: RF01055
Regulog: MOCO_RNA_motif - Pasteurellales
